MNXR97116: Diacylglycerol phosphate kinase (homo sapiens, C16:0, C18:1)

Reaction: Diacylglycerol (homo sapiens, C16:0, C18:1) cytosol + ATP = Phosphatidic acid (homo sapiens, C16:0, C18:1) + ADP
Not balanced or not checked.

The same reaction in each source database:
- BiGG DAGK_hs_16_0_18_1 (Diacylglycerol phosphate kinase (homo sapiens, C16:0, C18:1)): ATP C10H12N5O13P3 + Diacylglycerol (homo sapiens, C16:0, C18:1) cytosol = ADP C10H12N5O10P2 + H+ + Phosphatidic acid (homo sapiens, C16:0, C18:1)
